Organism: Saccharomyces cerevisiae S288c
Source: YEASTRACT+
Targets: 289 genes: 2 with DNA binding evidence, 288 with expression evidence, 1 with both
Sign: positive means that the factor raises the gene's expression

Chip-on-chip (direct evidence; Harbison 2004, PMID 15343339). Strain S288c. Genes bound (2):
IRC3, ATP4

Northern blot - wt vs TF mutant (indirect evidence; Rep 2001, PMID 11401713). Strain W303-1A. Condition: Osmotic shock; 0.7 M NaCl added to cells grown in YPD medium to mid-exponential phase. Genes positively regulated (1):
GRE2

lacZ - wt vs TF mutant (indirect evidence; Spode 2002, PMID 12051917). Strain S288c. Genes negatively regulated (1):
COS8

Microarray analysis - wt vs TF mutant (indirect evidence; Reimand 2010, PMID 20385592). Strain S288c. Condition: YPD medium; mid-log phase. Genes positively regulated (2):
YML012C-A, YAL042C-A

Microarray analysis - wt vs TF mutant (indirect evidence; Reimand 2010, PMID 20385592). Strain S288c. Condition: YPD medium; mid-log phase. Genes negatively regulated (1):
ABP140

Microarray analysis - WT vs TF Deletion (indirect evidence; Reimand 2010, PMID 20385592). Strain BY4741; S288C; R1158. Condition: Standard YPD conditions Dataset ewxtracted from The Longhorn Array Database (LAD). Transcription factor gene deletion. Genes negatively regulated (79):
YBR090C, THI2, UBX7, SPB1, BUD3, HMRA1, YCR097W-A, RPL35A, SAS10, USO1, YDL057W, IPK1, IRC3, YDR344C, MFA1, MNN1, ALD5, ZNF1, STE2, BUD27, VPS45, AGA2, LEU1, YGR115C, TFG1,
PHO81, TAF1, PXR1, NOP10, RPC10, BAT1, SDS3, BAR1, DJP1, ROQ1, MEF2, ISY1, URA1, STE6, PEX1, OAC1, MIF2, DID2, PRP16, FCF2, RPL37A, IRC20, GAS2, YLR349W, URA4,
SPC2, BUD22, IOC4, YTA12, HFA1, YNL146W, NOP15, SNI445, NOP8, RIB4, GAS4, MDH2, YOR019W, YOR050C, RPS30B, TOA1, RPB10, YOR225W, ISU2, PUS7, MOD5, FIT3, YPL044C, NOP4, VTC3,
TAZ1, LDS1, YBL073W, YBL062W

Microarray analysis - WT vs TF Deletion (indirect evidence; Reimand 2010, PMID 20385592). Strain BY4741; S288C; R1158. Condition: Standard YPD conditions Dataset ewxtracted from The Longhorn Array Database (LAD). Transcription factor gene deletion. Genes positively regulated (204):
TEF2, GDT1, ARC40, TSC10, SSH1, HMLALPHA1, YCL065W, FUS1, LEU2, ILV6, PGS1, YCR013C, MATALPHA1, YCR041W, YIH1, SOL2, YDL211C, UFD2, PCL2, TSC13, YDL012C, RPL4B, SWF1, DPP1, GIC2,
SAM2, SNA2, UTR4, YEA6, PMI40, YER010C, CHO1, GET2, OXA1, TUB2, WWM1, SAD1, YFR006W, DUG1, HAP2, VRG4, SIP2, POX1, YGL199C, YIP4, ARO2, ARC1, VPS73, MF(ALPHA)2, ORM1,
YGR137W, YIP1, YGR176W, TDH3, RPS0A, SCW4, BGL2, YLF2, THR1, VMA16, TRR2, EPT1, NSG1, CHS7, SSP1, GPI16, ERG9, RPN10, RPS4B, IMD2, ESL1, ATG32, YIL089W, YIL086C, BCY1,
RPL2B, LYS1, CIS3, RPE1, SAG1, TDH2, YJR020W, STE24, HOM6, RPS4A, BAT2, EMC3, STE3, YKL177W, AVT3, SDH3, SWD2, YKR012C, PRY2, UTH1, PTR2, POM33, PSR1, AFB1, YLR041W,
NFG1, ERG3, PER33, ICT1, ERG27, YLR101C, SAM1, YLR252W, GSP1, YLR302C, MET17, YLR339C, RPP0, ELO3, YLR374C, CSR1, MRPL4, YLR444C, ERG13, PGA3, DAT1, CTK3, PRE8, TUB1, ERV41,
IMD4, OST6, ADH3, ASC1, YMR155W, MRPS8, ALD3, ERG2, TOM40, FUS2, DSK2, GSR1, ADH2, SCW10, ELP6, ERR3, KRE1, RFA2, MCK1, TOS6, PRM1, YIF1, YNL058C, YNL057W, POR1,
LAP2, PPG1, ARC35, AGA1, YNR071C, MDY2, ADH1, LDS2, TOS7, AKR2, RPL3, LPX1, MCA1, MCT1, WTM2, DGA1, ENV9, SRL1, YOR248W, MEK1, HSP32, FUM1, YAH1, YPL251W, RBD2,
YPL229W, MF(ALPHA)1, SVS1, YPL113C, SSU1, HTC1, TIM50, CAM1, PHO85, YPR059C, LEC1, YPR099C, CUR1, BET2, ERV46, FUN26, SYN8, CYS3, YAR075W, HEK2, PET9, IPP1, RPL4A, TIP1, TOK1,
YJL068C, YGR109W-A, LYS21, YIL082W

Regulon: ACA1 regulon
Systematic name: YER045C
Product: Aca1p
